Pathway: glycogen biosynthesis
Organism: Mycolicibacterium smegmatis (strain ATCC 700084 / mc(2)155) (Mycobacterium smegmatis)

Class: Glycan biosynthesis

Member: 1,4-alpha-glucan branching enzyme GlgB, gene glgB (MSMEG_4918), UniProt A0R1Y4, EC 2.4.1.18
  Transfers a segment of a (1->4)-alpha-D-glucan chain to a primary hydroxy group in a similar glucan chain.
  Function: Catalyzes the formation of the alpha-1,6-glucosidic linkages in glycogen by scission of a 1,4-alpha-linked oligosaccharide from growing alpha-1,4-glucan chains and the subsequent attachment of the oligosaccharide to the alpha-1,6 position.
Member: Glucose-1-phosphate adenylyltransferase, gene glgC (MSMEG_5078), UniProt A0R2E1, EC 2.7.7.27
  alpha-D-glucose 1-phosphate + ATP + H(+) = ADP-alpha-D-glucose + diphosphate [RHEA:12120]
  Function: Involved in the biosynthesis of ADP-glucose building block, required in the biosynthesis of maltose-1-phosphate (M1P) and in the elongation reactions to produce linear alpha-1,4-glucans. Catalyzes the reaction between ATP and alpha-D-glucose 1-phosphate (G1P) to produce pyrophosphate and ADP-Glc.
  Evidence for the pathway: by sequence model
Member: Alpha-1,4-glucan:maltose-1-phosphate maltosyltransferase, gene glgE (MSMEG_4916), UniProt Q9RP48, EC 2.4.99.16
  alpha-maltose 1-phosphate + [(1->4)-alpha-D-glucosyl](n) = [(1->4)-alpha-D-glucosyl](n+2) + phosphate [RHEA:42692] PMID:20118231
  Regulation: The transfer reaction from maltose-1-P to glycogen is inhibited by micromolar amounts of inorganic phosphate or arsenate but is only slightly inhibited by millimolar concentrations of glucose-1-P, glucose-6-P, or inorganic pyrophosphate. Is also inhibited by ATP, by 1,4-dideoxy-1,4-imino-D-arabinitol (DIA), but not by isofagomine.
  Evidence for the pathway: experimental (PMID:20118231)
Member: Alpha-maltose-1-phosphate synthase, gene glgM (MSMEG_5080), UniProt A0R2E2, EC 2.4.1.342
  ADP-alpha-D-glucose + alpha-D-glucose 1-phosphate = alpha-maltose 1-phosphate + ADP + H(+) [RHEA:50692] PMID:27513637
  Evidence for the pathway: experimental (PMID:27513637)
Member: Maltokinase, gene mak (MSMEG_6514), UniProt A0R6D9, EC 2.7.1.175
  D-maltose + ATP = alpha-maltose 1-phosphate + ADP + H(+) [RHEA:31915]
Member: Trehalose synthase/amylase TreS, gene treS (MSMEG_6515), UniProt A0R6E0, EC 3.2.1.1, 5.4.99.16
  D-maltose = alpha,alpha-trehalose [RHEA:15145] PMID:15511231, PMID:18505459, PMID:21840994
  Endohydrolysis of (1->4)-alpha-D-glucosidic linkages in polysaccharides containing three or more (1->4)-alpha-linked D-glucose units. PMID:18505459
  Regulation: The amylase activity is stimulated by addition of Ca(2+), but this cation and other divalent cations inhibit the trehalose synthase activity. In addition, trehalose synthase activity, but not amylase activity, is strongly inhibited, and in a competitive manner, by validoxylamine. On the other hand, amylase, but not trehalose synthase activity, is inhibited by the known transition-state amylase inhibitor, acarbose, suggesting the possibility of two different active sites. Other metal ions such as Mg(2+), Mn(2+), and Co(2+) are also somewhat effective in the stimulation of amylase activity, but Hg(2+), Cu(2+), Ni(2+) and Zn(2+) are inhibitory.
  Function: Catalyzes the reversible interconversion of maltose and trehalose by transglucosylation (PubMed:15511231, PubMed:18505459, PubMed:20118231, PubMed:21840994). Maltose is the preferred substrate (PubMed:15511231, PubMed:18505459). To a lesser extent, also displays amylase activity, catalyzing the endohydrolysis of (1->4)-alpha-D-glucosidic linkages in glycogen and maltooligosaccharides such as maltoheptaose, to produce maltose which then can be converted to trehalose (PubMed:18505459). TreS plays a key role in the utilization of trehalose for the production of glycogen and alpha-glucan via the TreS-Pep2 branch involved in the biosynthesis of maltose-1-phosphate (M1P) (PubMed:20118231, PubMed:27513637). Might also function as a sensor and/or regulator of trehalose levels within the cell. Thus, when trehalose levels in the cell become dangerously low, TreS can expedite the conversion of glycogen to maltose via its amylase activity and then convert the maltose to trehalose; but this enzyme also can expedite or promote the conversion of trehalose to glycogen when cytoplasmic trehalose levels become too high. Is also able to catalyze the hydrolytic cleavage of alpha-aryl glucosides, as well as alpha-glucosyl fluoride in vitro.
  Evidence for the pathway: experimental (PMID:20118231, PMID:27513637)
